Caption: Inflammatory M1 macrophage negatively affects osteocyte maturation and mineralization via inhibiting Notch signaling pathway. Osteocyte maturation requires activation of the Notch signaling pathway. Only mature osteocytes produce DMP1 which is critical in bone mineralization. DMP1 is the transporter of calcium phosphate, only with which minerals and collagen fibers combine regularly to form well crystallized bone structure. Inflammatory M1 macrophages inhibit Notch signaling pathway in osteocytes, preventing osteocytes reaching maturity. Immature osteocytes cannot produce DMP1. Lack of DMP1 calcium phosphate cannot be transported into collagen gap zones, therefore minerals cannot integrate into collagen fibers in an organized manner and calcium deposition is formed. Disorganized bone mineralization finally forms abnormal bone structure(Schematic figure created with BioRender.com)
Paper: Inflammatory macrophages interrupt osteocyte maturation and mineralization via regulating the Notch signaling pathway. Shengfang Wang, et al. Mol Med. 2022;28:102. PMC9441044, F8
Pathway figure: Inflammatory macrophages interrupt osteocyte maturation and mineralization via regulating the Notch signaling pathway
